toxB protein, Clostridium difficile
Rattus norvegicus, Comparative Toxicogenomics Database, MeSH C031815

Interactions in context:
- toxB protein, Clostridium difficile inhibits the reaction [lysophosphatidic acid results in increased phosphorylation of PLD1 protein] (PMID 14769825)
- toxB protein, Clostridium difficile inhibits the reaction [Tetradecanoylphorbol Acetate results in increased phosphorylation of PLD1 protein] (PMID 14769825)
